superpathway of menaquinol-10 biosynthesis

Organisms with evidence: Arabidopsis thaliana, Pseudomonas aeruginosa, Vibrio cholerae, Bacillus subtilis, Escherichia coli str. K-12 substr. MG1655, Yersinia enterocolitica, Catharanthus roseus, Enterococcus faecalis, Synechocystis sp. PCC 6803, Mycobacterium tuberculosis H37Rv, Homo sapiens
Source: MetaCyc
The source copy stores no step order; order and directions below are inferred from shared metabolites.

Reactions in order:
1. chorismate <=> isochorismate (EC 5.4.4.2; ISOCHORSYN-RXN)
   enzyme: isochorismate synthase [Arabidopsis thaliana], encoded by ICS1 (At1g74710); located in chloroplast
   enzyme: isochorismate synthase [Pseudomonas aeruginosa], encoded by pchA (PA4231)
   enzyme: vibriobactin-specific isochorismate synthase [Vibrio cholerae], encoded by vibC (VC_0773)
   enzyme: isochorismate synthase [Bacillus subtilis], encoded by menF (BSU30830), dhbC (BSU31990)
   enzyme: isochorismate synthase, gene not recorded; cofactors: Mg2+
   enzyme: isochorismate synthase [Escherichia coli], encoded by entC (b0593); cofactors: Mg2+
   enzyme: isochorismate synthase [Escherichia coli], encoded by menF (b2265); cofactors: Mg2+; inhibited by N-ethylmaleimide, 2-mercaptoethanol, L-dithiothreitol; located in cytosol
   enzyme: isochorismate synthase [Yersinia enterocolitica], encoded by irp9 (Q9X9I8)
   enzyme: isochorismate synthase [Catharanthus roseus], encoded by ICS
2. H+ + isochorismate + 2-oxoglutarate => 2-succinyl-5-enolpyruvoyl-6-hydroxy-3-cyclohexene-1-carboxylate + CO2 (EC 2.2.1.9; 2.5.1.64-RXN)
   enzyme: 2-succinyl-6-hydroxy-2,4-cyclohexadiene-1-carboxylate synthase, gene not recorded (protein PHYLLO [multifunctional])
   enzyme: 2-succinyl-5-enolpyruvyl-6-hydroxy-3-cyclohexene-1-carboxylate synthase [Bacillus subtilis], encoded by menD (BSU30820)
   enzyme: 2-succinyl-5-enolpyruvyl-6-hydroxy-3-cyclohexene-1-carboxylate synthase, gene not recorded; cofactors: thiamine diphosphate, Mn2+
   enzyme: 2-succinyl-5-enolpyruvyl-6-hydroxy-3-cyclohexene-1-carboxylate synthase [Escherichia coli], encoded by menD (b2264); cofactors: thiamine diphosphate, Mg2+, Mn2+; inhibited by tetrahydrothiamine diphosphate
   enzyme: 2-succinyl-5-enolpyruvyl-6-hydroxy-3-cyclohexene-1-carboxylate synthase [Enterococcus faecalis], encoded by menD (EF_0448)
   enzyme: 2-succinyl-5-enolpyruvyl-6-hydroxy-3-cyclohexene-1-carboxylate synthase [Synechocystis sp. PCC 6803], encoded by menD (sll0603)
   enzyme: 2-succinyl-5-enolpyruvyl-6-hydroxy-3-cyclohexene-1-carboxylate synthase [Arabidopsis thaliana], encoded by PHYLLO; located in chloroplast
3. 2-succinyl-5-enolpyruvoyl-6-hydroxy-3-cyclohexene-1-carboxylate => (1R,6R)-6-hydroxy-2-succinylcyclohexa-2,4-diene-1-carboxylate + pyruvate (EC 4.2.99.20; RXN-9310)
   enzyme: (1R,6R)-2-succinyl-6-hydroxy-2,4-cyclohexadiene-1-carboxylate synthase [Escherichia coli], encoded by menH (b2263); located in cytosol
   enzyme: (1R,6R)-2-succinyl-6-hydroxy-2,4-cyclohexadiene-1-carboxylate synthase, gene not recorded (protein PHYLLO [multifunctional])
   enzyme: (1R,6R)-2-succinyl-6-hydroxy-2,4-cyclohexadiene-1-carboxylate synthase [Arabidopsis thaliana], encoded by PHYLLO; located in chloroplast
4. (1R,6R)-6-hydroxy-2-succinylcyclohexa-2,4-diene-1-carboxylate => 2-succinylbenzoate + H2O (EC 4.2.1.113; O-SUCCINYLBENZOATE-COA-SYN-RXN)
   enzyme: o-succinylbenzoate synthase, gene not recorded (protein PHYLLO [multifunctional])
   enzyme: o-succinylbenzoate synthase [Escherichia coli], encoded by menC (b2261); cofactors: Mg2+; located in cytosol
   enzyme: O-succinylbenzoate synthase, gene not recorded; cofactors: thiamine diphosphate, Mn2+
   enzyme: o-succinylbenzoate synthase [Bacillus subtilis], encoded by menC (BSU30780)
   enzyme: o-succinylbenzoate synthase [Arabidopsis thaliana], encoded by PHYLLO; located in chloroplast
5. 2-succinylbenzoate + coenzyme A + ATP => 4-(2'-carboxyphenyl)-4-oxobutyryl-CoA + AMP + diphosphate (EC 6.2.1.26; O-SUCCINYLBENZOATE-COA-LIG-RXN)
   enzyme: 2-succinylbenzoate--CoA ligase [Enterococcus faecalis], encoded by menE (EF_0446)
   enzyme: o-succinylbenzoate--CoA ligase [Synechocystis sp. PCC 6803], encoded by menE (Q55182)
   enzyme: 2-succinylbenzoate--CoA ligase [Bacillus subtilis], encoded by menE (BSU30790)
   enzyme: o-succinylbenzoate—CoA ligase [Escherichia coli], encoded by menE (b2260); cofactors: Mg2+; inhibited by Fe2+, Hg2+, diethylpyrocarbonate; located in cytosol
6. H+ + 4-(2'-carboxyphenyl)-4-oxobutyryl-CoA => 1,4-dihydroxy-2-naphthoyl-CoA + H2O (EC 4.1.3.36; NAPHTHOATE-SYN-RXN)
   enzyme: naphthoyl-CoA synthase [Bacillus subtilis], encoded by menB (BSU30800)
   enzyme: 1,4-dihydroxy-2-naphthoyl-CoA synthase [Escherichia coli], encoded by menB (b2262); cofactors: hydrogencarbonate; inhibited by 1,4-dihydroxy-2-naphthoyl-CoA (competitive), nitrate (competitive); located in cytosol
   enzyme: naphthoyl-CoA synthase [Synechocystis sp. PCC 6803], encoded by menB (P73495)
   enzyme: naphthoyl-CoA synthase [Mycobacterium tuberculosis], encoded by menB (Rv0548c)
7. 1,4-dihydroxy-2-naphthoyl-CoA + H2O => H+ + 1,4-dihydroxy-2-naphthoate + coenzyme A (EC 3.1.2.28; RXN-9311)
   enzyme: 1,4-dihydroxy-2-naphthoyl-CoA thioesterase, gene not recorded (protein DHNA-CoA thioesterase)
   enzyme: 1,4-dihydroxy-2-naphthoyl-CoA thiolesterase, gene not recorded (protein PHYLLO [multifunctional])
   enzyme: 1,4-dihydroxy-2-naphthoyl-CoA hydrolase [Synechocystis sp. PCC 6803], encoded by slr0204
   enzyme: 1,4-dihydroxy-2-naphthoyl-CoA thioesterase [Arabidopsis thaliana], encoded by DHNAT2 (At5g48950); located in peroxisome
   enzyme: 1,4-dihydroxy-2-naphthoyl-CoA hydrolase [Escherichia coli], encoded by menI (b1686); located in cytosol
   enzyme: 1,4-dihydroxy-2-naphthoyl-CoA hydrolase [Arabidopsis thaliana], encoded by DHNAT1; located in peroxisome
   enzyme: 1,4-dihydroxy-2-naphthoyl-CoA hydrolase [Arabidopsis thaliana], encoded by PHYLLO; located in chloroplast
8. (2E,6E)-farnesyl diphosphate + 7 isopentenyl diphosphate => all-trans-decaprenyl diphosphate + 7 diphosphate (EC 2.5.1.91; RXN-9106)
   enzyme: decaprenyl diphosphate synthase [Homo sapiens], encoded by PDSS1 (Q5T2R2) + PDSS2 (Q86YH6)
9. all-trans-decaprenyl diphosphate + 1,4-dihydroxy-2-naphthoate + H+ => demethylmenaquinol-10 + diphosphate + CO2 (EC 2.5.1.74; RXN-9358)
   no enzyme is linked to this step in the database
   follows step 7
10. S-adenosyl-L-methionine + demethylmenaquinol-10 => H+ + menaquinol-10 + S-adenosyl-L-homocysteine (EC 2.1.1.163; RXN-9361)
   no enzyme is linked to this step in the database

Genes (20): ICS1, pchA, vibC, menF, entC, dhbC, irp9, ICS, menD, PHYLLO, menH, menC, menE, menB, slr0204, DHNAT2, menI, DHNAT1, PDSS1, PDSS2

Identifier: PWY-5896
Synonyms: vitamin K2 biosynthesis; superpathway of menaquinone-10 biosynthesis
Pathway class: Menaquinol Biosynthesis
Sub-pathways: 2-carboxy-1,4-naphthoquinol biosynthesis; menaquinol-10 biosynthesis
Expected taxonomic range: Actinobacteria; Bacteroidetes
Key reactions: o-succinylbenzoate-CoA ligase
